Zearalenone
Murinae, Comparative Toxicogenomics Database, MeSH D015025

Zearalenone affects the phosphorylation of protein:
- PXN (PMID 36288102)
